Signed pathway graph from NCI-PID. Organism: Homo sapiens.

SKP2/p27Kip1 activates or gives rise to (+) CDKN1B; SKP2/RB1
SKP2/p27Kip1 promotes (+) proteasomal ubiquitin-dependent protein catabolic process (process)
MYOD activates or gives rise to (+) MEF2C
MYOD activates transcription of (+) MYL1
PAX3 activates transcription of (+) MET; MYL1
ABL1 is released or formed from CDK2/Cyclin A, RB1/c-Abl
ATF7 activates transcription of (+) TGFB2
BRG1/BAF47 activates transcription of (+) CDKN1A
CEBP activates transcription of (+) SFTPD
Ca2+ activates or gives rise to (+) RB1
Cbp/p300 activates or gives rise to (+) RB1
DNA damage activates or gives rise to (+) RB1
MAPK9 activates or gives rise to (+) ATF2
MDM2 promotes (+) proteasomal ubiquitin-dependent protein catabolic process (process)
MITF activates transcription of (+) CDKN1A
PPP2CA/PR70 activates or gives rise to (+) RB1
RAF1 activates or gives rise to (+) RB1
RBP2 activates transcription of (+) BRD2
RUNX2 activates transcription of (+) BGLAP
SIRT1 activates or gives rise to (+) RB1
UBTF promotes (+) rRNA transcription (process)
CDK4-6/Cyclin D/p16INK4a is a complex of p16INK4a, CDK4-6/Cyclin D
p38alpha-beta-active activates or gives rise to (+) ATF2
RB1 is released or formed from RB1/c-Abl, RB1/E2F1-3/DP, PPARG, RB1
RB1 activates or gives rise to (+) ATF2; TAF1; CDKN1B; SKP2/RB1
RB1 activates transcription of (+) CDKN1A; SFTPD; BRD2; BGLAP; MYL1
RB1 promotes (+) proteasomal ubiquitin-dependent protein catabolic process (process)
RB1 represses transcription of (-) MET; MYL1; TGFB2
RB1 suppresses (-) rRNA transcription (process)
RB1/PPARG is a complex of PPARG, RB1
RB1/PPARG/HDAC3 is a complex of HDAC3, RB1/PPARG
RB1/PPARG/HDAC3 suppresses (-) fat cell differentiation (process)
RB1/E2F4/DP is a complex of G1/S transition of mitotic cell cycle, E2F4/DP, RB1
RB1/E2F4/DP/CtBP is a complex of CTBP1, RB1/E2F4/DP
RB1/E2F4/DP/CtBP/hPC2 is a complex of hPC2, RB1/E2F4/DP/CtBP
RB1/JUN is a complex of JUN, RB1
RB1/ID2 is a complex of ID2, RB1
SKP2/RB1 suppresses (-) proteasomal ubiquitin-dependent protein catabolic process (process)
p27Kip1/CDK2 is a complex of CDK2, CDKN1B
ATF2 activates transcription of (+) TGFB2
p21CIP1/CDK2 is a complex of CDK2, CDKN1A
ELF1 is released or formed from T cell activation, RB1/E2F1-3/Elf1
ELF1 activates transcription of (+) CSF2
HDAC1 is released or formed from RB1/E2F1-3/DP/HDAC1
RB1/E2F1-3/DP/HDAC1 is a complex of AATF, HDAC1, RB1/E2F1-3/DP
RB1/E2F1-3/DP/HDAC1/DNMT1 is a complex of DNMT1, RB1/E2F1-3/DP/HDAC1
RB1/E2F1-3/DP/HDAC1/RBBP4 is a complex of RBBP4, RB1/E2F1-3/DP/HDAC1
RB1/E2F1-3/Elf1 is a complex of ELF1, RB1/E2F1-3/DP
RB1/E2F1-3 is a complex of RB1/E2F1-3/Elf1
E2F1-3/DP is a complex of p21CIP1/CDK2, CDK2/Cyclin E1, CDK2/Cyclin A, RB1/E2F1-3/DP
RB1/E2F1-3/DP is a complex of CDK4-6/Cyclin D/p16INK4a, CDK4-6/Cyclin D, RB1/E2F1-3/DP/SUV39H1, RB1/E2F1-3/DP/HDAC1, E2F1-3/DP, RB1, RB1/E2F1-3/DP
RB1/E2F1-3/DP activates or gives rise to (+) MEF2C
MEF2C activates transcription of (+) CKM
RB1/E2F1-3/DP/HDAC3 is a complex of HDAC3, RB1/E2F1-3/DP
RB1/E2F1-3/DP/HDAC3/RBBP4 is a complex of RBBP4, RB1/E2F1-3/DP/HDAC3
RB1/E2F1-3/DP/CHE-1 is a complex of AATF, HDAC1, RB1/E2F1-3/DP
RB1/E2F1-3/DP/SPI1 is a complex of GSC, SPI1, RB1/E2F1-3/DP
RB1/E2F1-3/DP/SPI1 promotes (+) erythrocyte differentiation (process)
SPI1/GSC is a complex of GSC, SPI1, RB1/E2F1-3/DP
SPI1/GSC suppresses (-) erythrocyte differentiation (process)
SPI1/TBP is a complex of RB1/E2F1-3/DP, TBP, SPI1
RB1/E2F1-3/DP/SUV39H1 is a complex of SUV39H1, RB1/E2F1-3/DP
RB1/E2F1-3/DP/SUV39H1 promotes (+) histone methylation (process)
SUV39H1 is released or formed from RB1/E2F1-3/DP/SUV39H1

Genes (47): AATF, ABL1, ATF2, ATF7, BGLAP, BRD2, CBX4, CDK2, CDKN1A, CDKN1B, CDKN2A, CEBPA, CKM, CSF2, CTBP1, DNMT1, E2F4, ELF1, GSC, HDAC1, HDAC3, ID2, JUN, MAPK9, MDM2, MEF2C, MET, MITF, MYL1, MYOD1, PAX3, PPARG, PPP2CA, RAF1, RB1, RBBP4, RBP2, RUNX2, SFTPD, SIRT1, SKP2, SPI1, SUV39H1, TAF1, TBP, TGFB2, UBTF

Pathway: Regulation of retinoblastoma protein